Transport systems of one family in the Transporter Classification Database (Porters (uniporters, symporters, antiporters)).

has been moved to 2.A.28.3.1

has been moved to 2.A.28.3.2

has been moved to 2.A.28.3.3

has been moved to 2.A.28.3.4

has been moved to 2.A.28.3.5

has been moved to 2.A.28.3.6

has been moved to 2.A.28.3.7

Name of this entry: The Unknown BART Superfamily-1 (UBS1) Family (TC 2.A.93).